MNXR182863: Carboxylic-ester hydrolase

Reaction: Ester + H2O = Alcohol + Carboxylic acid
Not balanced or not checked.

The same reaction in each source database:
- ModelSEED rxn39271 (Carboxylic-ester hydrolase): H2O + Ester = Carboxylic acid + Alcohol + H+
